Organism: Bacillus pumilus (strain SAFR-032)

Member: Glycerol-3-phosphate dehydrogenase [NAD(P)+], gene gpsA (BPUM_2014), UniProt A8FEL7, EC 1.1.1.94
  dihydroxyacetone phosphate + NADH + H(+) => sn-glycerol 3-phosphate + NAD(+) [RHEA:11092]
  dihydroxyacetone phosphate + NADPH + H(+) => sn-glycerol 3-phosphate + NADP(+) [RHEA:11096]
  Location: Cytoplasm
  Evidence for the pathway: by sequence model
Member: Heptaprenylglyceryl phosphate synthase, gene pcrB (BPUM_0624), UniProt A8FAP9, EC 2.5.1.n9
  sn-glycerol 1-phosphate + all-trans-heptaprenyl diphosphate = 3-heptaprenyl-sn-glycero-1-phosphate + diphosphate [RHEA:33495]
  Cofactors: Mg(2+)
  Function: Prenyltransferase that catalyzes in vivo the transfer of the heptaprenyl moiety of heptaprenyl pyrophosphate (HepPP; 35 carbon atoms) to the C3 hydroxyl of sn-glycerol-1-phosphate (G1P), producing heptaprenylglyceryl phosphate (HepGP). This reaction is an ether-bond-formation step in the biosynthesis of archaea-type G1P-based membrane lipids found in Bacillales.
  Evidence for the pathway: by sequence model

Pathway: glycerophospholipid metabolism (membrane lipid metabolism) in Bacillus pumilus (strain SAFR-032).
